Usp33 (MGI:MGI:2159711)
GO-CAM causal activity model. Organism: Mus musculus.

Annotated activities:
- Usp33 has cysteine-type deubiquitinase activity [PMID 11739384]
- Usp33 has protein binding; input Robo1; occurs in cerebral cortex [PMID 19684588]
Other statements:
- Usp33 (located in cell body (part of commissural neuron; part of future spinal cord)) [PMID 19684588]